RHEA:34679: alpha-D-ribose 1-methylphosphonate 5-triphosphate synthase

Enzyme classification: EC 2.7.8.37, alpha-D-ribose 1-methylphosphonate 5-triphosphate synthase
Equation: methylphosphonate + ATP = alpha-D-ribose 1-methylphosphonate 5-triphosphate + adenine
Left side:
- methylphosphonate [methylphosphonate(1−)]: CHEBI:68684; formula CH4O3P, charge -1; SMILES CP(=O)([O-])O
- ATP [ATP(4−)]: CHEBI:30616; formula C10H12N5O13P3, charge -4; SMILES Nc1ncnc2c1ncn2[C@@H]1O[C@H](COP(=O)([O-])OP(=O)([O-])OP(=O)([O-])[O-])[C@@H](O)[C@H]1O
Right side:
- alpha-D-ribose 1-methylphosphonate 5-triphosphate [α-D-ribose 1-methylphosphonate 5-triphosphate(5−)]: CHEBI:68823; formula C6H11O16P4, charge -5; SMILES CP(=O)([O-])O[C@H]1O[C@H](COP(=O)([O-])OP(=O)([O-])OP(=O)([O-])[O-])[C@@H](O)[C@H]1O
- adenine: CHEBI:16708; formula C5H5N5, charge 0; SMILES Nc1ncnc2[nH]cnc12
Reaction SMILES (left to right): CP(=O)([O-])O.NC1=NC=NC2=C1N=CN2[C@@H]1O[C@H](COP(=O)([O-])OP(=O)([O-])OP(=O)([O-])[O-])[C@@H](O)[C@H]1O>>CP(=O)([O-])O[C@H]1O[C@H](COP(=O)([O-])OP(=O)([O-])OP(=O)([O-])[O-])[C@@H](O)[C@H]1O.NC1=C2N=CNC2=NC=N1
Status: approved, chemically balanced.
Gene Ontology function: GO:0061693 alpha-D-ribose 1-methylphosphonate 5-triphosphate synthase activity
Cross-references: MetaCyc RXN0-6732

Enzymes curated in Swiss-Prot (7 proteins, 2 organisms):
- Escherichia coli (strain K12): phnL, Alpha-D-ribose 1-methylphosphonate 5-triphosphate synthase subunit PhnL (P16679; experimental; PMID:22089136); phnG, Alpha-D-ribose 1-methylphosphonate 5-triphosphate synthase subunit PhnG (P16685; experimental; PMID:22089136); phnH, Alpha-D-ribose 1-methylphosphonate 5-triphosphate synthase subunit PhnH (P16686; experimental; PMID:22089136); phnI, Alpha-D-ribose 1-methylphosphonate 5-triphosphate synthase subunit PhnI (P16687; experimental; PMID:22089136)
- Rhizobium meliloti (strain 1021) (Ensifer meliloti) (Sinorhizobium meliloti): phnG, Alpha-D-ribose 1-methylphosphonate 5-triphosphate synthase subunit PhnG (Q52984); phnH, Alpha-D-ribose 1-methylphosphonate 5-triphosphate synthase subunit PhnH (Q52985); phnI, Alpha-D-ribose 1-methylphosphonate 5-triphosphate synthase subunit PhnI (Q52986)

Literature: PMID:22089136
